Lorazepam
Rattus norvegicus, Comparative Toxicogenomics Database, MeSH D008140

Lorazepam affects the expression of mRNA:
- Gabra2, Gabra4 (PMID 16107249)

Lorazepam results in decreased expression of mRNA:
- Gabra1 (PMID 16107249)

Lorazepam results in increased expression of mRNA:
- Gabra3 (PMID 16107249)

Lorazepam results in decreased expression of mRNA alternative form:
- Gabrg2 (PMID 16107249)

Interactions in context:
- GABRA4 protein affects the susceptibility to Lorazepam (PMID 12522171)
